AGK: innate immunity interactions
Curated in InnateDB. Organism: Homo sapiens.

ADRB2 physically associates with AGK (physical association). affinity chromatography technology, epithelial cell, embryonic kidney cell line, PMID 23798571
RNF2 (RING1B) physically associates with AGK (physical association). coimmunoprecipitation, epithelial cell, prostate gland, PMID 24457600